Curated chemical-gene interactions, Comparative Toxicogenomics Database
Organism: Homo sapiens

Interactions in context:
- MTHFR protein results in increased metabolism of the compound (PMID 16187112)
- MTHFR protein results in increased reduction of the compound (PMID 7647779)

Compound: 5,10-methylenetetrahydrofolic acid (MeSH C013123)
